Receptor: CXCR4
Organism: Homo sapiens
Protein name: C-X-C chemokine receptor type 4

Ligands in cell-cell communication lists:
- CXCL12 (Stromal cell-derived factor 1): listed by Baccin 2019 (via LIANA), CellCall (via LIANA), CellChatDB (via LIANA), CellChatDB v2, CellPhoneDB (via LIANA), CellPhoneDB v5, CellTalkDB, Cellinker (via LIANA), ConnectomeDB2025, EMBRACE (via LIANA), Guide to Pharmacology (via LIANA), HPMR (via LIANA), ICELLNET (via LIANA), ICELLNET v2, Kirouac 2010 (via LIANA), LIANA consensus, LRdb, NicheNet v1, NicheNet v2, OmniPath ligrecextra, Pavlicev 2017, Qiao 2014, Ramilowski 2015, Raredon 2019, connectomeDB2020, iTALK; CXCL signalling; secreted signaling; KEGG: hsa04060; Signaling by Chemokines; ligand-receptor; Chemokine: CXC; secreted ligand; literature supported; stimulation; cytokine; CXCL; PMID 24218476, 22633458, 10699158, 8752280, 12714578, 9551924, 9712844, 10233851, 8752281, 22370717, 23469143, 28325822, 21465240, 24023874, 11859124, 18448868, 18648536, 16725153, 16626895, 19837984, 30476826, 25495026, 21757744, 18799424
- CEL (Bile salt-activated lipase): listed by Baccin 2019 (via LIANA), CellTalkDB, Cellinker (via LIANA), ConnectomeDB2025, EMBRACE (via LIANA), LIANA consensus, LRdb, NicheNet v2, OmniPath ligrecextra, Ramilowski 2015, connectomeDB2020, iTALK; secreted ligand; inferred from the human pair; literature supported; PMID 18037996
- CXCL14 (C-X-C motif chemokine 14): listed by CellCall (via LIANA), CellPhoneDB v5, CellTalkDB, ConnectomeDB2025, ICELLNET v2, LIANA consensus, NicheNet v1, NicheNet v2, OmniPath ligrecextra, connectomeDB2020; Signaling by Chemokines; ligand-receptor; Chemokine: CXC; secreted ligand; predicted; stimulation; PMID 32212206, 28360196, 32239134
- ZG16B (Pancreatic adenocarcinoma up-regulated factor): listed by CellTalkDB, ConnectomeDB2025, LIANA consensus, LRdb, NicheNet v2, OmniPath ligrecextra, Ramilowski 2015, connectomeDB2020, iTALK; secreted ligand; literature supported; stimulation; PMID 20802527
- TGFB1 (Transforming growth factor beta-1 proprotein): listed by Baccin 2019 (via LIANA), CellTalkDB, EMBRACE (via LIANA), LIANA consensus, LRdb, OmniPath ligrecextra, Ramilowski 2015, iTALK; putative; growth factor; PMID 32196115
- MIF (Macrophage migration inhibitory factor): listed by CellTalkDB, ConnectomeDB2025, ICELLNET (via LIANA), ICELLNET v2, NicheNet v2, connectomeDB2020; Cytokine; secreted ligand; PMID 17435771, 19665027
- HMGB1 (High mobility group protein B1): listed by CellTalkDB, Cellinker (via LIANA), ConnectomeDB2025, LIANA consensus, NicheNet v2; PMID 22370717
- TFF2 (Trefoil factor 2): listed by ConnectomeDB2025, LIANA consensus, NicheNet v2, connectomeDB2020; secreted ligand; PMID 23183167, 19064997
- TFF3 (Trefoil factor 3): listed by ConnectomeDB2025, LIANA consensus, connectomeDB2020; secreted ligand; PMID 26780310
- (-)-Morphine: listed by MetaLinksDB; metabolite binding; score 507
- 2-Arachidonyl Glycerol ether: listed by MetaLinksDB; metabolite binding; score 205
- ACKR3 (Atypical chemokine receptor 3): listed by Cellinker (via LIANA)
- ADRA1A (Alpha-1A adrenergic receptor): listed by Cellinker (via LIANA)
- ADRA1B (Alpha-1B adrenergic receptor): listed by Cellinker (via LIANA)
- ADRB2 (Beta-2 adrenergic receptor): listed by Cellinker (via LIANA)
- AGT (Angiotensinogen): listed by NicheNet v1; predicted
- ANXA1 (Annexin A1): listed by NicheNet v1; predicted
- APLN (Apelin): listed by NicheNet v1; predicted
- APP (Amyloid-beta precursor protein): listed by NicheNet v1; predicted
- Acetaldehyde: listed by MetaLinksDB; metabolite binding; score 372
- Acetylcholine: listed by MetaLinksDB; metabolite activation; score 927
- Adenosine: listed by MetaLinksDB; metabolite binding; score 986; metabolite activation
- Alfentanil: listed by MetaLinksDB; metabolite binding; score 273
- Amitriptyline: listed by MetaLinksDB; metabolite binding; score 286
- Amoxapine: listed by MetaLinksDB; metabolite binding; score 214
- Amphetamine: listed by MetaLinksDB; metabolite binding; score 275
- Anandamide: listed by MetaLinksDB; metabolite binding; score 211
- C3 (Complement C3): listed by NicheNet v1; predicted
- C5 (Complement C5): listed by NicheNet v1; predicted
- CCL19 (C-C motif chemokine 19): listed by NicheNet v1; predicted
- CCL20 (C-C motif chemokine 20): listed by NicheNet v1; predicted
- CCL21 (C-C motif chemokine 21): listed by NicheNet v1; predicted
- CCL25 (C-C motif chemokine 25): listed by NicheNet v1; predicted
- CCL27 (C-C motif chemokine 27): listed by NicheNet v1; predicted
- CCL28 (C-C motif chemokine 28): listed by NicheNet v1; predicted
- CCL5 (C-C motif chemokine 5): listed by NicheNet v1; predicted
- CCR2 (C-C chemokine receptor type 2): listed by Cellinker (via LIANA)
- CD4 (T-cell surface glycoprotein CD4): listed by Cellinker (via LIANA)
- CD74 (HLA class II histocompatibility antigen gamma chain): listed by Cellinker (via LIANA)
- CORT (Cortistatin): listed by NicheNet v1; predicted
- CTSG (Cathepsin G): listed by NicheNet v1; predicted
- CXCL10 (C-X-C motif chemokine 10): listed by NicheNet v1; predicted
- CXCL11 (C-X-C motif chemokine 11): listed by NicheNet v1; predicted
- CXCL12 (stromal cell-derived factor 1): listed by Kirouac 2010
- CXCL13 (C-X-C motif chemokine 13): listed by NicheNet v1; predicted
- CXCL16 (C-X-C motif chemokine 16): listed by NicheNet v1; predicted
- CXCL17 (C-X-C motif chemokine 17): listed by ConnectomeDB2025; PMID 38502733
- CXCL2 (C-X-C motif chemokine 2): listed by NicheNet v1; predicted
- CXCL3 (C-X-C motif chemokine 3): listed by NicheNet v1; predicted
- CXCL5 (C-X-C motif chemokine 5): listed by NicheNet v1; predicted
- CXCL6 (C-X-C motif chemokine 6): listed by NicheNet v1; predicted
- CXCL9 (C-X-C motif chemokine 9): listed by NicheNet v1; predicted
- Carvedilol: listed by MetaLinksDB; metabolite binding; score 274
- Chlorpromazine: listed by MetaLinksDB; metabolite binding; score 267
- Ciprofloxacin: listed by MetaLinksDB; metabolite binding; score 282
- Clenbuterol: listed by MetaLinksDB; metabolite binding; score 276
- Cyclohexylamine: listed by MetaLinksDB; metabolite binding; score 307
- D-Mannose: listed by MetaLinksDB; metabolite binding; score 322
- DEFB103A (Beta-defensin 103): listed by ConnectomeDB2025; PMID 23659571
- DSG2 (Desmoglein-2): listed by NicheNet v1; predicted
- Desipramine: listed by MetaLinksDB; metabolite binding; score 280
- Dopamine: listed by MetaLinksDB; metabolite binding; score 931
- GAL (Galanin peptides): listed by NicheNet v1; predicted
- GPR15LG (Protein GPR15LG): listed by ConnectomeDB2025; PMID 40394646
- Glycine: listed by MetaLinksDB; metabolite binding; score 385
- Guanosine diphosphate: listed by MetaLinksDB; metabolite binding; score 900
- HEBP1 (Heme-binding protein 1): listed by NicheNet v1; predicted
- Histamine: listed by MetaLinksDB; metabolite binding; score 941; metabolite activation
- INSL5 (Insulin-like peptide INSL5): listed by NicheNet v1; predicted
- ITGA4 (Integrin alpha-4): listed by NicheNet v1; predicted
- KNG1 (Kininogen-1): listed by NicheNet v1; predicted
- MG(0:0/20:4(5Z,8Z,11Z,14Z)/0:0): listed by MetaLinksDB; metabolite binding; score 910
- NMS (Neuromedin-S): listed by NicheNet v1; predicted
- NMU (Neuromedin-U): listed by NicheNet v1; predicted
- NPB (Neuropeptide B): listed by NicheNet v1; predicted
- NPW (Neuropeptide W): listed by NicheNet v1; predicted
- NPY (Pro-neuropeptide Y): listed by NicheNet v1; predicted
- Norepinephrine: listed by MetaLinksDB; metabolite binding; score 922
- Nortriptyline: listed by MetaLinksDB; metabolite binding; score 286
- Oxymetazoline: listed by MetaLinksDB; metabolite binding; score 270
- PA(16:0/16:0): listed by MetaLinksDB; metabolite binding; score 322
- PCDH7 (Protocadherin-7): listed by NicheNet v1; predicted
- PDYN (Proenkephalin-B): listed by NicheNet v1; predicted
- PE(16:0/16:0): listed by MetaLinksDB; metabolite binding; score 322
- PECAM1 (Platelet endothelial cell adhesion molecule): listed by NicheNet v1; predicted
- PENK (Proenkephalin-A): listed by NicheNet v1; predicted
- PF4 (Platelet factor 4): listed by NicheNet v1; predicted
- PMCH (Pro-MCH): listed by NicheNet v1; predicted
- PNOC (Prepronociceptin): listed by NicheNet v1; predicted
- POMC (Pro-opiomelanocortin): listed by NicheNet v1; predicted
- PPBP (Platelet basic protein): listed by NicheNet v1; predicted
- PPY (Pancreatic polypeptide prohormone): listed by NicheNet v1; predicted
- PTPRC (Receptor-type tyrosine-protein phosphatase C): listed by NicheNet v1; predicted
- PYY (Peptide YY): listed by NicheNet v1; predicted
- Palmitic acid: listed by MetaLinksDB; metabolite binding; score 467; metabolite activation
- Polyoxyethylene 40 monostearate: listed by MetaLinksDB; metabolite binding; score 287
- Prazosin: listed by MetaLinksDB; metabolite binding; score 366
- Prostaglandin E1: listed by MetaLinksDB; metabolite binding; score 271
- Prostaglandin E2: listed by MetaLinksDB; metabolite binding; score 939
- RLN3 (Relaxin-3): listed by NicheNet v1; predicted
- Retinal: listed by MetaLinksDB; metabolite binding; score 322
- SAA1 (Serum amyloid A-1 protein): listed by NicheNet v1; predicted
- SST (Somatostatin): listed by NicheNet v1; predicted
- Serotonin: listed by MetaLinksDB; metabolite binding; score 928
- Tamsulosin: listed by MetaLinksDB; metabolite binding; score 325
- Thioproperazine: listed by MetaLinksDB; metabolite binding; score 275
- Thymidine: listed by MetaLinksDB; metabolite binding; score 301
- Trazodone: listed by MetaLinksDB; metabolite binding; score 209
- Trehalose: listed by MetaLinksDB; metabolite binding; score 322
- Valsartan: listed by MetaLinksDB; metabolite binding; score 417; metabolite activation
- Zidovudine: listed by MetaLinksDB; metabolite binding; score 706
- beta-Ionone: listed by MetaLinksDB; metabolite binding; score 322